15-deoxy-delta(12,14)-prostaglandin J2
Mus musculus, Comparative Toxicogenomics Database, MeSH C097240

15-deoxy-delta(12,14)-prostaglandin J2 results in decreased expression of mRNA:
- Bglap, Col1a1, Runx2, Spp1, Wnt10b (PMID 12021203)
- Mmp9, Nos2, Ptgs2 (PMID 19997048)
- Tgfb1 (PMID 16611854)

15-deoxy-delta(12,14)-prostaglandin J2 results in increased expression of mRNA:
- Cebpa, Fabp4, Lpl (PMID 12021203)
- Gsta3 (PMID 14652005)
- Pck1 (PMID 9518257)

15-deoxy-delta(12,14)-prostaglandin J2 results in increased phosphorylation of protein:
- Mapk1, Mapk3 (PMID 12083801)

15-deoxy-delta(12,14)-prostaglandin J2 results in decreased secretion of protein:
- Ifng (PMID 16844232)

15-deoxy-delta(12,14)-prostaglandin J2 affects the activity of protein:
- Nr3c1 (PMID 15187150)

15-deoxy-delta(12,14)-prostaglandin J2 results in increased activity of protein:
- Pparg (PMID 15322177)

Interactions in context:
- [15-deoxy-delta(12,14)-prostaglandin J2 co-treated with Dexamethasone co-treated with 1-Methyl-3-isobutylxanthine co-treated with INS1 protein] results in increased expression of ACAA2 mRNA (PMID 34323617)
- [15-deoxy-delta(12,14)-prostaglandin J2 co-treated with Dexamethasone co-treated with 1-Methyl-3-isobutylxanthine co-treated with INS1 protein] results in increased expression of ADIPOQ mRNA (PMID 34323617)
- [15-deoxy-delta(12,14)-prostaglandin J2 co-treated with Alitretinoin] results in decreased phosphorylation of AKT1 protein (PMID 16611854)
- CAT protein inhibits the reaction [15-deoxy-delta(12,14)-prostaglandin J2 inhibits the reaction [IFNG protein results in increased phosphorylation of STAT1 protein]] (PMID 12847270)
- 15-deoxy-delta(12,14)-prostaglandin J2 inhibits the reaction [[Dexamethasone binds to NR3C1 protein] which results in decreased expression of CCL2 protein] (PMID 15187150)
- [15-deoxy-delta(12,14)-prostaglandin J2 co-treated with Dexamethasone co-treated with 1-Methyl-3-isobutylxanthine co-treated with INS1 protein] results in increased expression of CIDEC mRNA (PMID 34323617)
- [15-deoxy-delta(12,14)-prostaglandin J2 co-treated with Dexamethasone co-treated with 1-Methyl-3-isobutylxanthine co-treated with INS1 protein] results in increased expression of FABP4 mRNA (PMID 34323617)
- 15-deoxy-delta(12,14)-prostaglandin J2 inhibits the reaction [IFNG protein results in increased activity of and results in increased localization of [STAT1 protein binds to STAT1 protein]] (PMID 12847270)
- 15-deoxy-delta(12,14)-prostaglandin J2 inhibits the reaction [IFNG protein results in increased expression of IRF1 mRNA] (PMID 12847270)
- 15-deoxy-delta(12,14)-prostaglandin J2 inhibits the reaction [IFNG protein results in increased expression of NOS2 mRNA] (PMID 12847270)
- 15-deoxy-delta(12,14)-prostaglandin J2 inhibits the reaction [[IFNG protein results in increased expression of NOS2 protein] which results in increased chemical synthesis of Nitric Oxide] (PMID 12847270)
- 15-deoxy-delta(12,14)-prostaglandin J2 inhibits the reaction [IFNG protein results in increased phosphorylation of and results in increased activity of JAK2 protein] (PMID 12847270)
- 15-deoxy-delta(12,14)-prostaglandin J2 inhibits the reaction [IFNG protein results in increased phosphorylation of STAT1 protein] (PMID 12847270)
- Acetylcysteine inhibits the reaction [15-deoxy-delta(12,14)-prostaglandin J2 inhibits the reaction [IFNG protein results in increased phosphorylation of and results in increased activity of JAK2 protein]] (PMID 12847270)
- Acetylcysteine inhibits the reaction [15-deoxy-delta(12,14)-prostaglandin J2 inhibits the reaction [IFNG protein results in increased phosphorylation of STAT1 protein]] (PMID 12847270)
- bisphenol A diglycidyl ether inhibits the reaction [15-deoxy-delta(12,14)-prostaglandin J2 results in decreased secretion of IFNG protein] (PMID 16844232)
- Glutathione inhibits the reaction [15-deoxy-delta(12,14)-prostaglandin J2 inhibits the reaction [IFNG protein results in increased phosphorylation of and results in increased activity of JAK2 protein]] (PMID 12847270)
- Glutathione inhibits the reaction [15-deoxy-delta(12,14)-prostaglandin J2 inhibits the reaction [IFNG protein results in increased phosphorylation of STAT1 protein]] (PMID 12847270)
- Hydrogen Peroxide promotes the reaction [15-deoxy-delta(12,14)-prostaglandin J2 inhibits the reaction [IFNG protein results in increased phosphorylation of STAT1 protein]] (PMID 12847270)
- peroxyvanadate inhibits the reaction [15-deoxy-delta(12,14)-prostaglandin J2 inhibits the reaction [IFNG protein results in increased abundance of Nitric Oxide]] (PMID 12847270)
- peroxyvanadate inhibits the reaction [15-deoxy-delta(12,14)-prostaglandin J2 inhibits the reaction [IFNG protein results in increased phosphorylation of STAT1 protein]] (PMID 12847270)
- T 0070907 inhibits the reaction [15-deoxy-delta(12,14)-prostaglandin J2 results in decreased secretion of IFNG protein] (PMID 16844232)
- [15-deoxy-delta(12,14)-prostaglandin J2 co-treated with Dexamethasone co-treated with 1-Methyl-3-isobutylxanthine co-treated with INS1 protein] results in increased expression of PLIN1 mRNA (PMID 34323617)
- [15-deoxy-delta(12,14)-prostaglandin J2 co-treated with Dexamethasone co-treated with 1-Methyl-3-isobutylxanthine co-treated with INS1 protein] results in increased expression of PPARA mRNA (PMID 34323617)
- [15-deoxy-delta(12,14)-prostaglandin J2 co-treated with Alitretinoin] results in decreased phosphorylation of KLF6 protein (PMID 16611854)
- RPS6KB1 protein inhibits the reaction [[15-deoxy-delta(12,14)-prostaglandin J2 co-treated with Alitretinoin] results in decreased phosphorylation of KLF6 protein] (PMID 16611854)
- 15-deoxy-delta(12,14)-prostaglandin J2 inhibits the reaction [LIF protein results in increased expression of STAT3 protein] (PMID 19922793)
- 15-deoxy-delta(12,14)-prostaglandin J2 inhibits the reaction [LIF protein results in increased phosphorylation of STAT3 protein] (PMID 19922793)
- bisphenol A diglycidyl ether inhibits the reaction [15-deoxy-delta(12,14)-prostaglandin J2 inhibits the reaction [LIF protein results in increased expression of STAT3 protein]] (PMID 19922793)
- bisphenol A diglycidyl ether inhibits the reaction [15-deoxy-delta(12,14)-prostaglandin J2 inhibits the reaction [LIF protein results in increased phosphorylation of STAT3 protein]] (PMID 19922793)
- T 0070907 inhibits the reaction [15-deoxy-delta(12,14)-prostaglandin J2 inhibits the reaction [LIF protein results in increased expression of STAT3 protein]] (PMID 19922793)
- T 0070907 inhibits the reaction [15-deoxy-delta(12,14)-prostaglandin J2 inhibits the reaction [LIF protein results in increased phosphorylation of STAT3 protein]] (PMID 19922793)
- [15-deoxy-delta(12,14)-prostaglandin J2 co-treated with Alitretinoin] results in decreased phosphorylation of MAPK1 protein (PMID 16611854)
- 2-(2-amino-3-methoxyphenyl)-4H-1-benzopyran-4-one inhibits the reaction [15-deoxy-delta(12,14)-prostaglandin J2 results in increased phosphorylation of MAPK1 protein] (PMID 12083801)
- Glutathione inhibits the reaction [15-deoxy-delta(12,14)-prostaglandin J2 results in increased phosphorylation of MAPK1 protein] (PMID 12083801)
- manganese(III)-tetrakis(4-benzoic acid)porphyrin inhibits the reaction [15-deoxy-delta(12,14)-prostaglandin J2 results in increased phosphorylation of MAPK1 protein] (PMID 12083801)
- [15-deoxy-delta(12,14)-prostaglandin J2 co-treated with Alitretinoin] results in decreased phosphorylation of MAPK3 protein (PMID 16611854)
- 2-(2-amino-3-methoxyphenyl)-4H-1-benzopyran-4-one inhibits the reaction [15-deoxy-delta(12,14)-prostaglandin J2 results in increased phosphorylation of MAPK3 protein] (PMID 12083801)
- Glutathione inhibits the reaction [15-deoxy-delta(12,14)-prostaglandin J2 results in increased phosphorylation of MAPK3 protein] (PMID 12083801)
- manganese(III)-tetrakis(4-benzoic acid)porphyrin inhibits the reaction [15-deoxy-delta(12,14)-prostaglandin J2 results in increased phosphorylation of MAPK3 protein] (PMID 12083801)
- MED1 protein promotes the reaction [15-deoxy-delta(12,14)-prostaglandin J2 results in increased activity of PPARG protein] (PMID 16324150)
- 15-deoxy-delta(12,14)-prostaglandin J2 results in decreased activity of and results in decreased expression of MMP9 protein (PMID 19997048)
- 2-chloro-5-nitrobenzanilide inhibits the reaction [15-deoxy-delta(12,14)-prostaglandin J2 results in decreased activity of and results in decreased expression of MMP9 protein] (PMID 19997048)
- 2-chloro-5-nitrobenzanilide inhibits the reaction [15-deoxy-delta(12,14)-prostaglandin J2 results in decreased expression of MMP9 mRNA] (PMID 19997048)
- [15-deoxy-delta(12,14)-prostaglandin J2 co-treated with Alitretinoin] results in decreased phosphorylation of MTOR protein (PMID 16611854)
- 15-deoxy-delta(12,14)-prostaglandin J2 inhibits the reaction [Bleomycin results in increased expression of NOS2 protein] (PMID 15684285)
- 15-deoxy-delta(12,14)-prostaglandin J2 results in decreased activity of and results in decreased expression of NOS2 protein (PMID 19997048)
- 2-chloro-5-nitrobenzanilide inhibits the reaction [15-deoxy-delta(12,14)-prostaglandin J2 results in decreased activity of and results in decreased expression of NOS2 protein] (PMID 19997048)
- 2-chloro-5-nitrobenzanilide inhibits the reaction [15-deoxy-delta(12,14)-prostaglandin J2 results in decreased expression of NOS2 mRNA] (PMID 19997048)
- 15-deoxy-delta(12,14)-prostaglandin J2 inhibits the reaction [Dexamethasone binds to NR3C1 protein] (PMID 15187150)
- 15-deoxy-delta(12,14)-prostaglandin J2 binds to and results in increased activity of PPARG protein (PMID 12847270)
- 15-deoxy-delta(12,14)-prostaglandin J2 inhibits the reaction [PPARG protein affects the reaction [Lipopolysaccharides results in increased abundance of Nitric Oxide]] (PMID 12847270)
- [15-deoxy-delta(12,14)-prostaglandin J2 co-treated with Alitretinoin] results in increased expression of PTEN protein (PMID 16611854)
- 15-deoxy-delta(12,14)-prostaglandin J2 inhibits the reaction [Prostaglandin D2 binds to PTGDR2 protein] (PMID 12721327)
- PTGS1 protein promotes the reaction [lipopolysaccharide, Escherichia coli O111 B4 results in increased abundance of 15-deoxy-delta(12,14)-prostaglandin J2] (PMID 17439952)
- 15-deoxy-delta(12,14)-prostaglandin J2 results in decreased activity of and results in decreased expression of PTGS2 protein (PMID 19997048)
- 2-chloro-5-nitrobenzanilide inhibits the reaction [15-deoxy-delta(12,14)-prostaglandin J2 results in decreased activity of and results in decreased expression of PTGS2 protein] (PMID 19997048)
- 2-chloro-5-nitrobenzanilide inhibits the reaction [15-deoxy-delta(12,14)-prostaglandin J2 results in decreased expression of PTGS2 mRNA] (PMID 19997048)
- 15-deoxy-delta(12,14)-prostaglandin J2 results in increased activity of and results in decreased phosphorylation of RAF1 protein (PMID 12083801)
- [15-deoxy-delta(12,14)-prostaglandin J2 co-treated with Alitretinoin] results in decreased phosphorylation of RPS6KA1 protein (PMID 16611854)
- [15-deoxy-delta(12,14)-prostaglandin J2 co-treated with Alitretinoin] results in decreased phosphorylation of and results in decreased activity of RPS6KB1 protein (PMID 16611854)
- RPS6KB1 protein inhibits the reaction [[15-deoxy-delta(12,14)-prostaglandin J2 co-treated with Alitretinoin] results in decreased expression of TGFB1 mRNA] (PMID 16611854)
- 15-deoxy-delta(12,14)-prostaglandin J2 inhibits the reaction [peroxyvanadate results in increased phosphorylation of STAT1 protein] (PMID 12847270)
- 15-deoxy-delta(12,14)-prostaglandin J2 promotes the reaction [Alitretinoin results in decreased expression of TGFB1 mRNA] (PMID 16611854)
- 2-chloro-5-nitrobenzanilide inhibits the reaction [[Alitretinoin co-treated with 15-deoxy-delta(12,14)-prostaglandin J2] results in decreased expression of TGFB1 mRNA] (PMID 16611854)
- bisphenol A diglycidyl ether inhibits the reaction [[Alitretinoin co-treated with 15-deoxy-delta(12,14)-prostaglandin J2] results in decreased expression of TGFB1 mRNA] (PMID 16611854)

Effects on cell and tissue processes:
- 15-deoxy-delta(12,14)-prostaglandin J2 results in increased adipose tissue development, in Bone Marrow Cells, Cell Line (PMID 12021203)
- 15-deoxy-delta(12,14)-prostaglandin J2 results in increased adipose tissue development, in Fibroblasts, Cell Line (PMID 9543393)
- 15-deoxy-delta(12,14)-prostaglandin J2 results in decreased cell differentiation, in Osteoblasts, Bone Marrow Cells, Cell Line (PMID 12021203)
- [bisphenol F affects prostaglandin metabolic process] which results in increased abundance of 15-deoxy-delta(12,14)-prostaglandin J2, in Liver (PMID 38685157)
- [Heroin affects prostaglandin metabolic process] which results in decreased abundance of 15-deoxy-delta(12,14)-prostaglandin J2, in Liver (PMID 36502556)
